# D-mannonate dehydratase (Mannonate dehydratase, uxuA, UniProt P24215)

Organism: Escherichia coli K-12
EC: 4.2.1.8

## Function
Involved in mannonate dehydratase activity. D-mannonate = 2-dehydro-3-deoxy-D-gluconate + H(2)O.

## Reactions catalysed
D-mannonate => Water + 2-Keto-3-deoxy-D-gluconic acid